Histone acetylation, increase
Key event 1503, AOP-Wiki

Level of organisation: Cellular
Cell type: cell
Organ: organ
Component: process regulation of protein modification process (GO:0031399), object histone (CHEBI:15358), action increased
Upstream events: Histone deacetylase inhibition
Downstream events: Increase, Cell cycle disruption; Altered, Gene Expression
Taxa (evidence): rat (high), human (high), mouse (high)
Life stages: Not Otherwise Specified (moderate)
Sex: Unspecific (high)

Part of:
- Histone deacetylase inhibition leading to testicular atrophy (AOP 212, as key event)
- Histone deacetylase inhibition leads to neural tube defects (AOP 275, as key event)

How it works:
Gene transcription is regulated with the balance between acetylation and deacetylation. A dynamic balance of histone acetylation and histone deacetylation is typically catalyzed by enzymes with histone acetyltransferase (HAT) and HDAC activities. Histone acetylation relaxes chromatin and makes it accessible to transcription factors, whereas deacetylation is associated with gene silencing. The balance can be disturbed also by targeting HAT, not only HDACs. At least theoretically, an activation of HAT might lead to an increase in histone acetylation. The acetylation and deacetylation are modulated on the NH3+ groups of lysine amino acid residues in histones. HDAC inhibition promotes hyperacetylation by inhibiting the deacetylation of histones with classes of H2A, H2B, H3, and H4 in nucleosomes. [Wade et al., 2008]. The inhibition of HDACs results in an accumulation of acetylated proteins such as tubulin or histones.

How it is measured or detected:
Histone acetylation is measured by the immunological detection of histone acetylation with anti-acetylated histone antibodies [Richon et al., 2004]. Histone acetylation on chromatin can be measured using the labeling method with sodium [3H]acetate [Gunjan et al., 2001]. The histone acetylation increase is detected as global histone acetylation changes by Western blot or mass spectrometry (MS)-based proteomics methods or as site-specific histone acetylation changes using chromatin immunoprecipitation (ChIP) or ChIP-on-Chip.

Taxonomic applicability:
The histone acetylation increase by HDIs is well conserved between species from lower organisms to mammals.
・MAA, an HDAC inhibitor, induces acetylation of histones H3 and H4 in Sprague-Dawley rats (Rattus norvegicus) [Wade et al., 2008].
・It is also reported that MAA promotes acetylation of H4 in HeLa cells (Homo sapiens) and spleens from C57BL/6 mice (Mus musculus) treated with MAA [Jansen et al., 2014].
・VPA, an HDAC inhibitor, induces hyperacetylation of histone H4 in protein extract of mouse embryos (Mus musculus) exposed in utero for 1 hr to VPA [Di Renzo et al., 2007a].
・Apicidin, MS-275 and sodium butyrate, HDAC inhibitors, induce hyperacetylation of histone H4 in homogenates from mouse embryos (Mus musculus) after the treatments [Di Renzo et al., 2007b].
・MAA acetylates histones H3K9 and H4K12 in limbs of CD1 mice (Mus musculus) [Dayan and Hales, 2014].

References:
Dayan, C. and Hales, B.F. (2014), "Effects of ethylene glycol monomethyl ether and its metabolite, 2-methoxyacetic acid, on organogenesis stage mouse limbs in vitro", Birth Defects Res (Part B) 101:254-261
Di Renzo, F. et al. (2007a), "Boric acid inhibits embryonic histone deacetylases: A suggested mechanism to explain boric acid-related teratogenicity", Toxicol and Appl Pharmacol 220:178-185
Di Renzo, F. et al. (2007b), "Relationship between embryonic histonic hyperacetylation and axial skeletal defects in mouse exposed to the three HDAC inhibitors apicidin, MS-275, and sodium butyrate", Toxicol Sci 98:582-588
Gunjan, A. et al. (2001), "Core histone acetylation is regulated by linker histone stoichiometry in vivo", J Biol Chem 276:3635-3640
Jansen, M.S. et al. (2014), "Short-chain fatty acids enhance nuclear receptor activity through mitogen-activated protein kinase activation and histone deacetylase inhibition", Proc Natl Acad Sci USA 101:7199-7204
Richon, V.M. et al. (2004), "Histone deacetylase inhibitors: assays to assess effectiveness in vitro and in vivo", Methods Enzymol 376:199-205
Wade, M.G. et al. (2008), "Methoxyacetic acid-induced spermatocyte death is associated with histone hyperacetylation in rats", Biol Reprod 78:822-831